Pathway: pentose phosphate pathway
Organism: Streptococcus agalactiae serotype V (strain ATCC BAA-611 / 2603 V/R)

Class: Carbohydrate degradation

Sub-pathway: D-ribose 5-phosphate from D-ribulose 5-phosphate (non-oxidative stage)
Step 1 of 1: Ribose-5-phosphate isomerase A, gene rpiA (SAG1183), UniProt Q8DZC6, EC 5.3.1.6
  aldehydo-D-ribose 5-phosphate = D-ribulose 5-phosphate [RHEA:14657]
  Evidence for the pathway: by sequence model

Sub-pathway: D-glyceraldehyde 3-phosphate and beta-D-fructose 6-phosphate from D-ribose 5-phosphate and D-xylulose 5-phosphate (non-oxidative stage)
Step 2 of 3: Transaldolase, gene tal (SAG1809), UniProt Q8DXP1, EC 2.2.1.2
  D-sedoheptulose 7-phosphate + D-glyceraldehyde 3-phosphate = D-erythrose 4-phosphate + beta-D-fructose 6-phosphate [RHEA:17053]
  Location: Cytoplasm
  Function: Transaldolase involved in the non-oxidative phase in the pentose phosphate pathway. Catalyzes the reversible conversion of sedoheptulose-7-phosphate and D-glyceraldehyde 3-phosphate into erythrose-4-phosphate and beta-D-fructose 6-phosphate. Transaldolase is important for the balance of metabolites in the pentose-phosphate pathway.
  Evidence for the pathway: by sequence model
